Ortholog: (S)-sulfolactate dehydrogenase
KEGG ortholog K16843
Symbol: slcC
EC: 1.1.1.310

[Reactions catalysed]
* (S)-3-Sulfolactate + NAD+ <=> 3-Sulfopyruvate + NADH + H+ (R05693)

[Pathways]
* Cysteine and methionine metabolism (map00270)
* Sulfoquinovose metabolism (map00566)
* Metabolic pathways (map01100)

[Functional classification]
* Enzymes > 1. Oxidoreductases > 1.1  Acting on the CH-OH group of donors > 1.1.1  With NAD+ or NADP+ as acceptor > 1.1.1.310  (S)-sulfolactate dehydrogenase

[Cross-references]
* COG: COG0111

[References]
* Denger K and Cook AM. Racemase activity effected by two dehydrogenases in sulfolactate degradation by Chromohalobacter salexigens: purification of (S)-sulfolactate dehydrogenase. Microbiology 156:967-74 (2010) PMID:20007648
